MNXR182009: lysophopholipase L2

Reaction: (9Z,12Z)-octadecadienoate (MNXM1108069) + sn-glycerol 3-phosphocholine (MNXM1369256) + H(+) (MNXM1) = 2-(9Z,12Z-octadecadienoyl)-sn-glycero-3-phosphocholine (MNXM150585) + H2O (WATER)
Mass and charge balanced.
Compounds:
- (9Z,12Z)-octadecadienoate (MNXM1108069; chebi:30245), C18H31O2, charge -1, SMILES CCCCC/C=C\C/C=C\CCCCCCCC(=O)[O-]
- sn-glycerol 3-phosphocholine (MNXM1369256; chebi:16870), C8H20NO6P, charge 0, SMILES C[N+](C)(C)CCOP(=O)([O-])OC[C@H](O)CO
- H(+) (MNXM1; mnx:PROTON), H, charge 1, SMILES [H+]
- 2-(9Z,12Z-octadecadienoyl)-sn-glycero-3-phosphocholine (MNXM150585; chebi:76084), C26H50NO7P, charge 0, SMILES CCCCC/C=C\C/C=C\CCCCCCCC(=O)O[C@H](CO)COP(=O)([O-])OCC[N+](C)(C)C
- H2O (WATER; mnx:WATER), H2O, charge 0, SMILES [H]O[H]
EC numbers: 3.1.1.5 (lysophospholipase)

The same reaction in each source database:
- ModelSEED rxn36755 (lysophopholipase L2; 2-lysophosphatidylcholine acylhydrolase; LYSOPHOSPHOLIPASE-RXN.c.metaexp.CPD-13454_LINOLEIC_ACID; NTE; NTE-LysoPLA; NTE-lysophospholipase; lecithinase B; lecitholipase; lysolecithinase; lysophosphatidase; lysophosphatidylcholine hydrolase; lysophospholipase; lysophospholipase A1; lysophospholipase transacylase; neuropathy target esterase; phosphatidase B; phospholipase B): H2O + 1-(9Z,12Z-octadecadienoyl)-sn-glycero-3-phosphocholine = H+ + Glycerophosphocholine + Linoleate
- ModelSEED rxn36756 (lysophopholipase L2; 2-lysophosphatidylcholine acylhydrolase; LYSOPHOSPHOLIPASE-RXN.p.metaexp.CPD-13454_LINOLEIC_ACID; NTE; NTE-LysoPLA; NTE-lysophospholipase; lecithinase B; lecitholipase; lysolecithinase; lysophosphatidase; lysophosphatidylcholine hydrolase; lysophospholipase; lysophospholipase A1; lysophospholipase transacylase; neuropathy target esterase; phosphatidase B; phospholipase B): H2O + 1-(9Z,12Z-octadecadienoyl)-sn-glycero-3-phosphocholine = H+ + Glycerophosphocholine + Linoleate
